RHEA:59772: D-mannitol oxidase

Enzyme classification: EC 1.1.3.40, D-mannitol oxidase
Equation: D-sorbitol + O2 = D-sorbopyranose + H2O2
Left side:
- D-sorbitol [D-glucitol]: CHEBI:17924; formula C6H14O6, charge 0; SMILES OC[C@@H](O)[C@@H](O)[C@H](O)[C@@H](O)CO
- O2 [dioxygen]: CHEBI:15379; formula O2, charge 0; SMILES O=O
Right side:
- D-sorbopyranose: CHEBI:48674; formula C6H12O6, charge 0; SMILES OCC1(O)OC[C@@H](O)[C@H](O)[C@H]1O
- H2O2 [hydrogen peroxide]: CHEBI:16240; formula H2O2, charge 0; SMILES OO
Reaction SMILES (left to right): OC[C@@H](O)[C@@H](O)[C@H](O)[C@@H](O)CO.O=O>>OCC1(O)OC[C@@H](O)[C@H](O)[C@H]1O.[H]OO[H]
Status: approved, chemically balanced.

Literature: PMID:29529078, PMID:3519307
